Reaction: (-)-Citronellol + NADP+ <=> (S)-(-)-Citronellal + NADPH + H+
KEGG reaction R08085

[Equation]
(-)-Citronellol + NADP+ <=> (S)-(-)-Citronellal + NADPH + H+

[Compounds]
- NADPH (C00005, C21H30N7O17P3)
- NADP+ (C00006, C21H29N7O17P3)
- H+ (C00080, H)
- (S)-(-)-Citronellal (C11384, C10H18O)
- (-)-Citronellol (C11386, C10H20O)

[Substrate-product pairs]
- NADPH / NADP+ (RC00001)
- (S)-(-)-Citronellal / (-)-Citronellol (RC00087)

[Pathways]
- Pinene, camphor and geraniol degradation (map00907)
- Microbial metabolism in diverse environments (map01120)

[Enzymes]
- geraniol dehydrogenase (NADP+) (EC 1.1.1.183)

[Comment]
- citronellol dehydrogenase
